mel-5 (WB:WBGene00003191)
GO-CAM causal activity model. Organism: Caenorhabditis elegans.

Annotated activities:
- WBGene00003191 acts causally upstream of or within embryo development ending in birth or egg hatching [PMID 3224814]